Pathway figure: Shock block for improved immunotherapy
Paper: Shock block for improved immunotherapy. Aparna Rao, et al. Oncoimmunology. 2012 Nov 1;1(8):1427-1429. PMC3518526
Possible Homo sapiens genes, matched automatically to the figure's text: CXCR3, CXCL13, CXCL14, CXCL2, CXCL1, VCAM1, CXCL6, PPBP, CD8A, CXCL12, HSP90B1, CXCL10, TRAP1, TCIM, CXCL11, CXCL5, HSP90AB1, CXCL3, CD8B, CXCL9, CXCL8, PF4

Caption: Figure 1.Combination chemoimmunotherapy for vascularized solid cancers using HSP90 inhibitors. Based on our published results we suggest the following paradigm associated with improved anti-tumor efficacy for combination chemoimmunotherapy using the HSP90 inhibitor 17-DMAG. (1) Patients are treated with vaccines incorporating antigens differentially overexpressed by (tumor or stromal) cells within the tumor microenvironment (TME) or they receive adoptive transfer of autologous CD8+ T cells specific for tumor/stromal antigens; (2) HSP90 inhibitor is applied on a daily schedule for up to 5 consecutive days to condition the TME for “receptivity” to circulating T effector cells (based on vascular normalization and the removal of hypoxia and regulatory immune subsets); (3) In a coordinate manner, the tumor-associated vasculature may become activated (VCAM-1+) and CXCR3 ligand chemokine production is induced within the tumor stroma, thereby recruiting Type-1 VLA-4+CXCR3+ Tc1 into the TME; (4) By conditionally driving overexpressed client proteins into the proteasomal degradation pathway, HSP90 inhibitors allow for derivative peptide epitopes to be presented at high stochastic levels to moderate-to-low avidity, MHC class I-restricted Tc1 leading to the immunogenic death of tumor cells and tumor-associated stromal cells; (5) Secondary uptake of locoregional antigens by mature DC allows for the longitudinal cross-priming of an expanded therapeutic Tc1 repertoire that may again be recruited into the TME upon HSP90 readministration. VEC, Vascular endothelial cell.
